Caption: Quality control impacts the secretion of vitamin K-dependent proteins. (A) Newly-synthesized proteins undergo maturation that is mediated by chaperones and involves protein folding and, in some cases, disulfide bond formation and the assembly of complexes. Quality control mechanisms distinguish mature versus immature proteins, which are processed differently. Mature proteins exit the endoplasmic reticulum and traffic to the Golgi and beyond, while immature proteins are targeted for degradation through the ERAD pathway. (B) Vitamin K-dependent (VKD) protein maturation also includes Glu carboxylation to Gla that occurs in the endoplasmic reticulum. Cellular studies have shown that the fate of carboxylated and uncarboxylated proteins varies among individual VKD proteins. Specifically, both factor IX forms are secreted from cells, while only the carboxylated form is secreted in the case of protein C and protein Z.
Paper: Vitamin K-Dependent Protein Activation: Normal Gamma-Glutamyl Carboxylation and Disruption in Disease. Kathleen L. Berkner, et al. Int J Mol Sci. 2022 May;23(10):5759. PMC9146348, F3
Pathway figure: Vitamin K-Dependent Protein Activation: Normal Gamma-Glutamyl Carboxylation and Disruption in Disease
